Left side:
- 1,2-di-(9Z-octadecenoyl)-sn-glycerol [1,2-dioleoyl-sn-glycerol]: CHEBI:52333; formula C39H72O5, charge 0; SMILES CCCCCCCC/C=C\CCCCCCCC(=O)OC[C@H](CO)OC(=O)CCCCCCC/C=C\CCCCCCCC
- (9Z,12Z)-octadecadienoyl-CoA [linoleoyl-CoA(4−)]: CHEBI:57383; formula C39H62N7O17P3S, charge -4; SMILES CCCCC/C=C\C/C=C\CCCCCCCC(=O)SCCNC(=O)CCNC(=O)[C@H](O)C(C)(C)COP(=O)([O-])OP(=O)([O-])OC[C@H]1O[C@@H](n2cnc3c(N)ncnc32)[C@H](O)[C@@H]1OP(=O)([O-])[O-]
Right side:
- 1,2-di-(9Z)-octadecenoyl-3-(9Z,12Z)-octadecadienoyl-sn-glycerol [1,2-dioleoyl-3-linoleoyl-sn-glycerol]: CHEBI:77683; formula C57H102O6, charge 0; SMILES CCCCC/C=C\C/C=C\CCCCCCCC(=O)OC[C@@H](COC(=O)CCCCCCC/C=C\CCCCCCCC)OC(=O)CCCCCCC/C=C\CCCCCCCC
- CoA [coenzyme A(4−)]: CHEBI:57287; formula C21H32N7O16P3S, charge -4; SMILES CC(C)(COP(=O)([O-])OP(=O)([O-])OC[C@H]1O[C@@H](n2cnc3c(N)ncnc32)[C@H](O)[C@@H]1OP(=O)([O-])[O-])[C@@H](O)C(=O)NCCC(=O)NCCS
Reaction SMILES (left to right): CCCCCCCC/C=C\CCCCCCCC(=O)OC[C@H](CO)OC(=O)CCCCCCC/C=C\CCCCCCCC.CCCCC/C=C\C/C=C\CCCCCCCC(=O)SCCNC(=O)CCNC(=O)[C@H](O)C(C)(C)COP(=O)([O-])OP(=O)([O-])OC[C@H]1O[C@@H](N2C=NC3=C2N=CN=C3N)[C@H](O)[C@@H]1OP(=O)([O-])[O-]>>CCCCC/C=C\C/C=C\CCCCCCCC(=O)OC[C@@H](COC(=O)CCCCCCC/C=C\CCCCCCCC)OC(=O)CCCCCCC/C=C\CCCCCCCC.CC(C)(COP(=O)([O-])OP(=O)([O-])OC[C@H]1O[C@@H](N2C=NC3=C2N=CN=C3N)[C@H](O)[C@@H]1OP(=O)([O-])[O-])[C@@H](O)C(=O)NCCC(=O)NCCS
Status: approved, chemically balanced.

Literature: PMID:3422635

These participants make up RHEA:41047: 1,2-di-(9Z-octadecenoyl)-sn-glycerol + (9Z,12Z)-octadecadienoyl-CoA = 1,2-di-(9Z)-octadecenoyl-3-(9Z,12Z)-octadecadienoyl-sn-glycerol + CoA
